ATP6V1C1: pathway-derived functional interactions
Reactome functional interaction network. Organism: Homo sapiens.

- ATP6V1C1 is acted on by [activation] CASTOR1, CASTOR2, FLCN, FNIP1, FNIP2, SAMTOR, SESN1, SESN2.
- ATP6V1C1 is functionally linked, without direction, to [activation, inhibition] DEPDC5, ITFG2, KICS2, KPTN, MIOS, NPRL2, NPRL3, SEC13, SEH1L, SZT2, WDR24, WDR59.
- ATP6V1C1 is functionally linked, without direction, to [same complex, shared input] ATP6AP1, MLST8, MTOR, RHEB, RPTOR, SLC38A9.
- ATP6V1C1 is functionally linked, without direction, to [same complex] ATP6V0A1, ATP6V0A2, ATP6V0A4, ATP6V0B, ATP6V0C, ATP6V0D1, ATP6V0D2, ATP6V0E1, ATP6V0E2, ATP6V1A, ATP6V1B1, ATP6V1B2, ATP6V1D, ATP6V1E1, ATP6V1E2, ATP6V1F, ATP6V1G1, ATP6V1G2, ATP6V1G3, ATP6V1H, LAMTOR1, LAMTOR2, LAMTOR3, LAMTOR4, LAMTOR5, RRAGA, RRAGB, RRAGC, RRAGD, TCIRG1.
- ATP6V1C1 is inhibited by (-) [inhibition] SH3BP4.